RUP1 (SGD:S000005664)
Organism: Saccharomyces cerevisiae S288C
Type: Gene Ontology causal activity model

Annotated activities:
- RUP1 acts in protein deubiquitination [mutant phenotype: PMID 15933713]
- RUP1 acts in positive regulation of protein autoubiquitination [direct assay: PMID 24069405]
- RUP1 has protein binding; input UBP2 [physical interaction: PMID 15933713]
- RUP1 has protein binding; input RSP5 [physical interaction: PMID 15933713]
Other statements:
- RUP1 (located in cytoplasm) [high throughput direct assay: PMID 11914276]
- RUP1 (located in nucleus) [high throughput direct assay: PMID 14562095]